Ddes_1827 regulon
Desulfovibrio desulfuricans subsp. desulfuricans str. ATCC 27774, RegPrecise 3

Biological process: Nitrosative stress response
Regulator family: CRP
Regulator locus tag: Ddes_1827
Regulog: Ddes_1827 - Desulfovibrionales
Regulator type: Transcription factor
Size: 3 genes in 1 operons
Method: comparative genomics reconstruction; positions are relative to the first gene's start codon

Regulated operons:
Operon Ddes_1827-Ddes_1828-Ddes_1829
  Site: CACTGCCGCCCGGCAACA at -57 (score 6.1)
  Ddes_1827: transcriptional regulator, Crp/Fnr family
  Ddes_1828: Cupin 2 conserved barrel domain protein
  Ddes_1829: Hydroxylamine reductase (EC 1.7.-.-)
